lolA, lipoprotein chaperone (Escherichia coli K-12)

Lipid-related gene in the LIPID MAPS Proteome Database (LMP007649). Gene ID 948989. UniProt P61316.

Synonyms: ECK0882; JW0874; lplA; yzzV
Summary: Lipoproteins contain a fatty acyl chain covalently attached to the N-terminal cysteine residue. [More information is available at EcoCyc: G6465].
Function: May act as a regulator of the RCS-phosphorelay signal transduction pathway. {ECO:0000269 PubMed:11758943}.
Function: Participates in the translocation of lipoproteins from the inner membrane to the outer membrane. Only forms a complex with a lipoprotein if the residue after the N-terminal Cys is not an aspartate (The Asp acts as a targeting signal to indicate that the lipoprotein should stay in the inner membrane); the inner membrane retention signal functions at the release step. {ECO:0000269 PubMed:11758943}.
Similarity: Belongs to the LolA family. {ECO:0000305}.
Subcellular Location: Periplasm.
Subunit: Monomer.
GO function: lipoprotein transporter activity (IDA)
GO process: lipoprotein transport (IDA)
GO component: outer membrane-bounded periplasmic space (IDA)
Domains: LolA/LolB/LppX; OM_lipoprot_carrier_LolA-like; OM_lipoprot_carrier_LolA_Pbac